Participants:
- sn-glycerol 3-phosphate [sn-glycerol 3-phosphate(2−)]: CHEBI:57597; formula C3H7O6P, charge -2; SMILES O=P([O-])([O-])OC[C@H](O)CO
- FAD [FAD(3−)]: CHEBI:57692; formula C27H30N9O15P2, charge -3; SMILES Cc1cc2nc3c(=O)[n-]c(=O)nc-3n(C[C@H](O)[C@H](O)[C@H](O)COP(=O)([O-])OP(=O)([O-])OC[C@H]3O[C@@H](n4cnc5c(N)ncnc54)[C@H](O)[C@@H]3O)c2cc1C
- H(+) [hydron]: CHEBI:15378; formula H, charge 1; SMILES [H+]
- dihydroxyacetone phosphate [glycerone phosphate(2−)]: CHEBI:57642; formula C3H5O6P, charge -2; SMILES O=C(CO)COP(=O)([O-])[O-]
- FADH2 [FADH2(2−)]: CHEBI:58307; formula C27H33N9O15P2, charge -2; SMILES Cc1cc2c(cc1C)N(C[C@H](O)[C@H](O)[C@H](O)COP(=O)([O-])OP(=O)([O-])OC[C@H]1O[C@@H](n3cnc4c(N)ncnc43)[C@H](O)[C@@H]1O)c1[nH]c(=O)[nH]c(=O)c1N2
Reaction SMILES (left to right): O=P([O-])([O-])OC[C@H](O)CO.CC1=CC2=C(C=C1C)N(C[C@H](O)[C@H](O)[C@H](O)COP(=O)([O-])OP(=O)([O-])OC[C@H]1O[C@@H](N3C=NC4=C3N=CN=C4N)[C@H](O)[C@@H]1O)C1=NC(=O)[N-]C(=O)C1=N2.[H+]>>O=C(CO)COP(=O)([O-])[O-].CC1=CC2=C(C=C1C)N(C[C@H](O)[C@H](O)[C@H](O)COP(=O)([O-])OP(=O)([O-])OC[C@H]1O[C@@H](N3C=NC4=C3N=CN=C4N)[C@H](O)[C@@H]1O)C1=C(N2)C(=O)NC(=O)N1
Status: approved, chemically balanced.

These participants make up RHEA:31283: sn-glycerol 3-phosphate + FAD + H(+) = dihydroxyacetone phosphate + FADH2
Cross-references: Reactome R-HSA-188467.3; KEGG R00848
Specific form of: sn-glycerol 3-phosphate + A = dihydroxyacetone phosphate + AH2 (RHEA:68972)
